sno (ZFIN:ZDB-GENE-070117-2370)
GO-CAM causal activity model. Organism: Danio rerio.

Annotated activities:
- ZDB-GENE-070117-2370 acts causally upstream of or within notochord development [mutant phenotype: PMID 9007234]